Accessory pathways of glucose metabolism:
The Role of Non-Glycolytic Glucose Metabolism in Myocardial Recovery upon Mechanical Unloading and Circulatory Support in Chronic Heart Failure. Rachit Badolia, et al. Circulation. ;142(3):259-274. PMC7380956, F1

Glucose is converted to glucose-6-phosphate once it enters the cell via glucose transporters (GLUT1 and GLUT4). Glucose can be oxidized via glycolysis to pyruvate which enters TCA cycle in mitochondria to complete glucose oxidation. Alternatively, glucose can enter into polyol pathway and converted to sorbitol via rate-limiting aldose reductase (ALDR) enzyme. Glucose-6-P can be channeled into Pentose Phosphate pathway by rate-limiting glucose-6-phosphate dehydrogenase (G6PD), generating pentose sugars for nucleotide synthesis and NADPH. Pentose sugar, ribose generated from the pentose phosphate pathway is converted to ribitol and subsequently to CDP-ribitol by ribitol-5-phosphate cytidylyltransferase (ISPD), and is conjugated with α-dystroglycan (DAG1) as a glycosylation motif by fukutin-related protein (FKRP) enzyme. Fructose-6-phophate, a glycolytic intermediate can be channeled into the hexosamine biosynthetic pathway by rate-limiting glutamine fructose-6-phosphate amidotransferase (GFAT) and converted to UDP-GlcNAc used for glycosylation of proteins. Additionally, glycolytic intermediate 3-phosphoglycerate enters one-carbon metabolism pathway by the rate-limiting, phosphoglycerate dehydrogenase (PHGDH) and among other steps, interconversion of glycine and serine by serine hydroxymethyl transferase (SHMT), thereby generating one-carbon units for nucleotide and NADPH synthesis.

Text mining of the figure suggests these Homo sapiens genes: FKRP, DAG1, G6PD, PHGDH
